EC 4.2.1.1: carbonic anhydrase (BRENDA) (part 10 of 30)
Reaction: H2CO3 = CO2 + H2O

Tetu, S.G.; Tanz, S.K.; Vella, N.; Burnell, J.N.; Ludwig, M. The Flaveria bidentis beta-carbonic anhydrase gene family encodes cytosolic and chloroplastic isoforms demonstrating distinct organ-specific expression patterns (2007), Plant Physiol., 144, 1316-1327.
Organisms: Flaveria bidentis, Flaveria bidentis Kuntze
Protein: P46510, Q84Y09, Q84Y10 [Flaveria bidentis, Flaveria bidentis Kuntze]
Natural substrates and products: carbonic anhydrase 1 carries out nonphotosynthetic functions, including lipid biosynthesis and antioxidant activity [Flaveria bidentis, Flaveria bidentis Kuntze]; carbonic anhydrase 2 provides bicarbonate for anapleurotic reactions involving nonphotosynthetic forms of phosphoenol pyruvate carboxylase in the cytosol of cells in both photosynthetic and nongreen tissues [Flaveria bidentis, Flaveria bidentis Kuntze]; carbonic anhydrase 3 is responsible for catalyzing the first step in the C4 pathway in the mesophyll cell cytosol [Flaveria bidentis, Flaveria bidentis Kuntze]
Localisation: chloroplast (in vitro import assays shows CA1 is imported into isolated chloroplast of Pisum sativum) [Flaveria bidentis]; cytosol [Flaveria bidentis]; cytosol (carbonic anhydrase 3) [Flaveria bidentis]
Source tissue: flower (carbonic anhydrase 2) [Flaveria bidentis]; flower (carbonic anhydrase 3) [Flaveria bidentis]; flower (low transcript level, carbonic anhydrase 1) [Flaveria bidentis]; leaf (carbonic anhydrase 2) [Flaveria bidentis]; leaf (carbonic anhydrase 3. CA3 gene transcripts are the most abundant CA transcripts in the leaf tissues of all plants examined, being at least 50 times more plentiful than either CA1 or CA2 mRNAs. CA3 gene expression is at least 1000 times greater in leaves than in roots or flowers) [Flaveria bidentis]; leaf (low transcript level, carbonic anhydrase 1. Levels of CA1 mRNA are highest in leaves, albeit about 100fold lower than the levels of CA3 transcripts in these organs) [Flaveria bidentis]; CA2 transcripts are equally abundant in all organs examined [Flaveria bidentis]; root (carbonic anhydrase 2 is the most abundant carbonic anhydrase transcript in roots) [Flaveria bidentis]; root (carbonic anhydrase 3) [Flaveria bidentis]; root (very low transcript level, carbonic anhydrase 1) [Flaveria bidentis]
Names used: beta-carbonic anhydrase [Flaveria bidentis]; CA1 [Flaveria bidentis]; CA2 [Flaveria bidentis]; CA3 [Flaveria bidentis]; carbonic anhydrase 1 [Flaveria bidentis]; carbonic anhydrase 2 [Flaveria bidentis]; carbonic anhydrase 3 [Flaveria bidentis]

Yu, S.; Xia, D.; Luo, Q.; Cheng, Y.; Takano, T.; Liu, S. Purification and characterization of carbonic anhydrase of rice (Oryza sativa L.) expressed in Escherichia coli (2007), Protein Expr. Purif., 52, 379-383.
Organisms: Oryza sativa
Substrates and products: CO2 + H2O -> H2CO3
Metals and ions: Zn2+ (addition of zinc improves the CO2 hydration activity of the rice CA produced by Escherichia coli)
Inhibitors (-): acetazolamide; Br-; Cl-; I-; N3-; NO3-
Ki: 0.0026 mM for acetazolamide (25°C, pH 7.4); 0.0037 mM for N3- (25°C, pH 7.4); 0.04 mM for NO3- (25°C, pH 7.4); 0.14 mM for I- (25°C, pH 7.4); 2.5 mM for Br- (25°C, pH 7.4); 38 mM for Cl- (25°C, pH 7.4)
kcat: 110000 s-1 for CO2
Subunits: x * 29000, SDS-PAGE
Molecular weight: 29000 Da (x * 29000, SDS-PAGE)
pI: 8.41
Cloning: expression as a glutathione-S-transferase fusion protein in Escherichia coli
Purification: recombinant

Rizzello, A.; Ciardiello, M.A.; Acierno, R.; Carratore, V.; Verri, T.; di Prisco, G.; Storelli, C.; Maffia, M. Biochemical characterization of a S-glutathionylated carbonic anhydrase isolated from gills of the Antarctic icefish Chionodraco hamatus (2007), Protein J., 26, 335-348.
Organisms: Chionodraco hamatus
Localisation: cytoplasm
Source tissue: gill
Post-translational modification: side-chain modification (glutathione binding to Cys residues may have a role in the defence against oxidative damage. S-glutathionylation does not have any effect on the anhydrase activity of Ice-CA)
Subunits: x * 284500, calculation from sequence; x * 287600, SDS-PAGE
Molecular weight: 284500 Da (x * 284500, calculation from sequence); 287600 Da (x * 287600, SDS-PAGE)
Temperature optimum: 24 °C
Temperature range: 13-30 °C (13°C: about 40% of maximal activity, 30°C: about 85% of maximal activity)
pI: isoelectric focusing of native Ice-CA shows three bands in correspondence to pI 5.5, 5.1 and 4.8
Names used: Ice-CA

Elder, I.; Fisher, Z.; Laipis, P.J.; Tu, C.; McKenna, R.; Silverman, D.N. Structural and kinetic analysis of proton shuttle residues in the active site of human carbonic anhydrase III (2007), Proteins, 68, 337-343.
Organisms: Homo sapiens
Protein: CA3 (P07451)
Variants: K64H (mutant has enhanced proton transfer in catalysis compared with wild-type HCA III); K64H/R67N (mutant has enhanced proton transfer in catalysis compared with wild-type HCA III); R67H (mutant has enhanced proton transfer in catalysis compared with wild-type HCA III)
Crystal structure: crystals of K64H, R67H, and K64H/R67N HCA III are grown by hanging drop vapor diffusion method. X-ray crystal structures of site-specific mutants of human carbonic anhydrase III (HCA III): K64H, R67H, and K64H/R67N HCA III
Names used: carbonic anhydrase III

Tiwari, A.; Kumar, P.; Chawhaan, P.H.; Singh, S.; Ansari, S.A. Carbonic anhydrase in Tectona grandis: kinetics, stability, isozyme analysis and relationship with photosynthesis (2006), Tree Physiol., 26, 1067-1073.
Organisms: Tectona grandis
Substrates and products: CO2 + H2O -> H2CO3
KM: 15.2 mM for CO2
Source tissue: leaf (during the period of maximal growth (February-May), maximal activity of carbonic anhydrase is observed in fully expanded and illuminated leaves)
Storage: 0°C, activity remains stable during the first months in storage but gradually declines to 25% of the initial value after 1 year storage
Application: analysis (carbonic anhydrase may serve as a biochemical marker for photosynthetic capacity in teak genotypes)

Jeyakanthan, J.; Rangarajan, S.; Mridula, P.; Kanaujia, S.P.; Shiro, Y.; Kuramitsu, S.; Yokoyama, S.; Sekar, K. Observation of a calcium-binding site in the gamma-class carbonic anhydrase from Pyrococcus horikoshii (2008), Acta Crystallogr. Sect. D, 64, 1012-1019.
Organisms: Pyrococcus horikoshii, Pyrococcus horikoshii OT-3
Protein: PH1591 (O59257) (strain OT3) [Pyrococcus horikoshii, Pyrococcus horikoshii OT-3]
Substrates and products: CO2 + H2O <=> H2CO3 [Pyrococcus horikoshii, Pyrococcus horikoshii OT-3]
Metals and ions: Ca2+ (the native enzyme contains four Ca2+ ions) [Pyrococcus horikoshii]; Zn2+ (zinc-containing metalloenzyme, the asymmetric unit contains a catalytic Zn2+ ion) [Pyrococcus horikoshii]
Crystal structure: in complex with Ca2+, sitting drop vapour diffusion method, with 22.5% PEG 4000 in MES-NaOH pH 5.8 and 0.1 M lithium chloride as the precipitating agent [Pyrococcus horikoshii]
Cloning: expressed in Escherichia coli BL21-CodonPlus (DE3)-RIL cells [Pyrococcus horikoshii]
Purification: Super Q Toyopearl 650M column chromatography, Resource Q column chromatography, Bio-Scale CHT-20-I column chromatography, and Superdex 200pg gel filtration [Pyrococcus horikoshii]
Names used: carbonic anhydrase [Pyrococcus horikoshii]

Zheng, J.; Avvaru, B.S.; Tu, C.; McKenna, R.; Silverman, D.N. Role of hydrophilic residues in proton transfer during catalysis by human carbonic anhydrase II (2008), Biochemistry, 47, 12028-12036.
Organisms: Homo sapiens
Protein: CA2 (P00918)
Natural substrates and products: CO2 + H2O <=> H2CO3
Substrates and products: 4-nitrophenyl acetate + H2O -> 4-nitrophenol + acetate
Metals and ions: Zn2+ (zinc metalloenzyme)
Variants: N62A (the mutant shows a predominantly inward orientation of the side chain of His64); N62D (the mutant shows a predominantly outward orientation of the side chain of His64); N62L (the mutant shows a predominantly inward orientation of the side chain of His64); N62T (the mutant shows both inward and outward orientation of the side chain of His64 like the wild type enzyme); N62V (the mutant shows a predominantly inward orientation of the side chain of His64)
Crystal structure: mutants are crystallized by hanging drop vapour diffusion method, with 50 mM Tris-HCl (pH 9.0) and 1.3 M sodium citrate at 20°C
Cloning: mutants are expressed in Escherichia coli BL21(DE3)pLysS cells
Names used: CA II; carbonic anhydrase II

Genis, C.; Sippel, K.H.; Case, N.; Cao, W.; Avvaru, B.S.; Tartaglia, L.J.; Govindasamy, L.; Tu, C.; Agbandje-McKenna, M.; Silverman, D.N.; Rosser, C.J.; McKenna, R. Design of a carbonic anhydrase IX active-site mimic to screen inhibitors for possible anticancer properties (2009), Biochemistry, 48, 1322-1331.
Organisms: Homo sapiens
Protein: CA2 (P00918)
Substrates and products: CO2 + H2O <=> H2CO3
Inhibitors (-): acetazolamide; benzolamide; chlorzolamide (potent inhibitor); ethoxzolamide; methazolamide
Ki: 0.000001 mM for ethoxzolamide (Ki less than 0.000001 mM wild type carbonic anhydrase II); 0.000001 mM for chlorzolamide (wild type carbonic anhydrase IX); 0.000002 mM for chlorzolamide (wild type carbonic anhydrase II); 0.000003 mM for acetazolamide (wild type carbonic anhydrase IX); 0.000007 mM for benzolamide (wild type carbonic anhydrase II); 0.000009 mM for methazolamide (wild type carbonic anhydrase IX); 0.000009 mM for benzolamide (wild type carbonic anhydrase IX); 0.0000101 mM for acetazolamide (wild type carbonic anhydrase II); 0.0000118 mM for methazolamide (wild type carbonic anhydrase II)
Variants: A65S (the mutation can cause variations in binding affinity of small molecule inhibitors); N67Q (the mutation can cause variations in binding affinity of small molecule inhibitors)
Crystal structure: crystals of carbonic anhydrase II and carbonic anhydrase IX mimic are grown at room temperature using the hanging drop vapour diffusion method
Cloning: expressed in Escherichia coli BL21(DE3)pLysS cells
Names used: CA II; CA IX; carbonic anhydrase II; carbonic anhydrase IX

Macauley, S.R.; Zimmerman, S.A.; Apolinario, E.E.; Evilia, C.; Hou, Y.M.; Ferry, J.G.; Sowers, K.R. The archetype gamma-class carbonic anhydrase (Cam) contains iron when synthesized in vivo (2009), Biochemistry, 48, 817-819.
Organisms: Methanosarcina thermophila
Substrates and products: CO2 + H2O <=> H2CO3
Metals and ions: Fe2+ (contains one iron ion per monomer when synthesized in Methanosarcina acetivorans); Zn2+ (contains one zinc ion per monomer when overproduced in Escherichia coli)
Oxidation stability: the enzyme produced in vivo is sensitive to oxygen, losing 90% of activity in 5 min after exposure to air
Cloning: expressed in Escherichia coli and Methanosarcina acetivorans
Names used: Cam; carbonic anhydrase

Rana, A.; Gupta, T.P.; Bansal, S.; Kundu, B. Formation of amyloid fibrils by bovine carbonic anhydrase (2008), Biochim. Biophys. Acta, 1784, 930-935.
Organisms: Bos taurus
Natural substrates and products: BCA II when incubated under mildly denaturing condition of GdnHCl concentration of 1.5 M and a pH of 3.5 (slightly below its isoelectric point), forms ordered aggregates that are characteristically distinct from amorphous aggregates
Names used: BCA II; bovine carbonic anhydrase II

Soyut, H.; Beydemir, S.; Hisar, O. Effects of some metals on carbonic anhydrase from brains of rainbow trout (2008), Biol. Trace Elem. Res., 123, 179-190.
Organisms: Oncorhynchus mykiss
Natural substrates and products: CO2 + H2O <=> H2CO3
Inhibitors (-): Ag+ (silver inhibits competitively); Cd2+ (cadmium inhibits competitively); Co2+ (cobalt inhibits competitively); Cu2+ (copper inhibits noncompetitively); Zn2+ (zinc inhibits uncompetitively)
Ki: 0.014 mM for Co2+ (in 0.05 M Tris-SO4 buffer, at pH 9.0 and 25°C); 2.15 mM for Zn2+ (in 0.05 M Tris-SO4 buffer, at pH 9.0 and 25°C); 27.68 mM for Cu2+ (in 0.05 M Tris-SO4 buffer, at pH 9.0 and 25°C); 94.18 mM for Cd2+ (in 0.05 M Tris-SO4 buffer, at pH 9.0 and 25°C); 193.9 mM for Ag+ (in 0.05 M Tris-SO4 buffer, at pH 9.0 and 25°C)
IC50: 0.05 mM for Co2+ (in 0.05 M Tris-SO4 buffer, at pH 9.0 and 25°C); 0.31 mM for Zn2+ (in 0.05 M Tris-SO4 buffer, at pH 9.0 and 25°C); 30 mM for Cu2+ (in 0.05 M Tris-SO4 buffer, at pH 9.0 and 25°C); 82.5 mM for Cd2+ (in 0.05 M Tris-SO4 buffer, at pH 9.0 and 25°C); 159 mM for Ag+ (in 0.05 M Tris-SO4 buffer, at pH 9.0 and 25°C)
Specific activity: enzyme from lysate shows a specific activity of 1.77 EU/mg, the 1280fold purified enzyme shows a specific activity of 2275 EU/mg
Source tissue: brain
Molecular weight: 27300 Da (native enzyme, estimated by gel filtration); 29000 Da (subunit, SDS-PAGE)
pH optimum: 9 (in 1 M Tris-SO4 at 4°C)
pH stability: 9 (stable at pH 9.0 in 1 M Tris-SO4 at 4°C)
Purification: Sepharose-4B-L-tyrosine-sulfanilamide affinity chromatography
Names used: carbonate hydrolyase; carbonic anhydrase

Innocenti, A.; Scozzafava, A.; Parkkila, S.; Puccetti, L.; De Simone, G.; Supuran, C.T. Investigations of the esterase, phosphatase, and sulfatase activities of the cytosolic mammalian carbonic anhydrase isoforms I, II, and XIII with 4-nitrophenyl esters as substrates (2008), Bioorg. Med. Chem. Lett., 18, 2267-2271.
Organisms: Homo sapiens, Mus musculus
Substrates and products: 4-nitrophenyl acetate + H2O -> 4-nitrophenol + acetate [Homo sapiens]; 4-nitrophenyl phosphate + H2O -> 4-nitrophenol + phosphate [Homo sapiens]; 4-nitrophenyl sulfate + H2O -> 4-nitrophenol + sulfate [Homo sapiens]; CO2 + H2O <=> H2CO3 [Mus musculus, Homo sapiens]
Inhibitors (-): acetazolamide (i.e. 5-acetamido-1,3,4-thiadiazole-2-sulfonamide) [Homo sapiens, Mus musculus]
IC50: 0.0000263 mM for acetazolamide (isoform carbonic anhydrase II, using 4-nitrophenyl phosphate as substrate, at pH 7.4 and 25°C) [Homo sapiens]; 0.000028 mM for acetazolamide (isoform carbonic anhydrase II, using 4-nitrophenyl acetate as substrate, at pH 7.4 and 25°C) [Homo sapiens]; 0.00033 mM for acetazolamide (isoform carbonic anhydrase I, using 4-nitrophenyl phosphate as substrate, at pH 7.4 and 25°C) [Homo sapiens]; 0.00049 mM for acetazolamide (isoform carbonic anhydrase XIII, using 4-nitrophenyl acetate as substrate, at pH 7.4 and 25°C) [Mus musculus]; 0.00105 mM for acetazolamide (isoform carbonic anhydrase XIII, using 4-nitrophenyl phosphate as substrate, at pH 7.4 and 25°C) [Mus musculus]; 0.00121 mM for acetazolamide (isoform carbonic anhydrase I, using 4-nitrophenyl acetate as substrate, at pH 7.4 and 25°C) [Homo sapiens]
KM: 0.935 mM for 4-nitrophenyl phosphate (isoform carbonic anhydrase I, at pH 7.4 and 25°C) [Homo sapiens]; 2.195 mM for 4-nitrophenyl phosphate (isoform carbonic anhydrase II, at pH 7.4 and 25°C) [Homo sapiens]; 3.025 mM for 4-nitrophenyl acetate (isoform carbonic anhydrase I, at pH 7.4 and 25°C) [Homo sapiens]; 4 mM for CO2 (isoform carbonic anhydrase I, at pH 7.4 and 25°C) [Homo sapiens]; 9.3 mM for CO2 (isoform carbonic anhydrase II, at pH 7.4 and 25°C) [Homo sapiens]; 13.8 mM for CO2 (isoform carbonic anhydrase XIII, at pH 7.4 and 25°C) [Homo sapiens]; 19.3 mM for CO2 (isoform carbonic anhydrase XIII, at pH 7.4 and 25°C) [Mus musculus]; 30.53 mM for 4-nitrophenyl acetate (isoform carbonic anhydrase II, at pH 7.4 and 25°C) [Homo sapiens]; 52 mM for CO2 (isoform carbonic anhydrase III, at pH 7.4 and 25°C) [Homo sapiens]
kcat: 13000 s-1 for CO2 (isoform carbonic anhydrase III, at pH 7.4 and 25°C) [Homo sapiens]; 83000 s-1 for CO2 (isoform carbonic anhydrase XIII, at pH 7.4 and 25°C) [Mus musculus]; 150000 s-1 for CO2 (isoform carbonic anhydrase XIII, at pH 7.4 and 25°C) [Homo sapiens]; 200000 s-1 for CO2 (isoform carbonic anhydrase I, at pH 7.4 and 25°C) [Homo sapiens]; 1400000 s-1 for CO2 (isoform carbonic anhydrase II, at pH 7.4 and 25°C) [Homo sapiens]
Names used: alpha-CA [Mus musculus, Homo sapiens]; alpha-carbonic anhydrase [Mus musculus, Homo sapiens]; CA I (isoform) [Homo sapiens]; CA II (isoform) [Homo sapiens]; CA XIII (isoform) [Mus musculus]; carbonic anhydrase I (isoform) [Homo sapiens]; carbonic anhydrase II (isoform) [Homo sapiens]; carbonic anhydrase XIII (isoform) [Mus musculus]

Innocenti, A.; Hilvo, M.; Scozzafava, A.; Parkkila, S.; Supuran, C.T. Carbonic anhydrase inhibitors: Inhibition of the new membrane-associated isoform XV with phenols (2008), Bioorg. Med. Chem. Lett., 18, 3593-3596.
Organisms: Mus musculus
Substrates and products: CO2 + H2O <=> H2CO3
Inhibitors (-): 2,5-difluorophenol; 3,5-difluorophenol; 4-Aminophenol; 4-hydroxybenzoic acid; 4-Hydroxybenzonitrile; acetazolamide; benzene-1,2-diol; benzene-1,3-diol; benzene-1,4-diol; clioquinol; paracetamol; phenol; salicylic acid
Ki: 0.000072 mM for acetazolamide (at pH 7.5 and 20°C); 0.00233 mM for clioquinol (at pH 7.5 and 20°C); 0.0072 mM for salicylic acid (at pH 7.5 and 20°C); 0.00923 mM for paracetamol (at pH 7.5 and 20°C); 0.00932 mM for 4-hydroxybenzoic acid (at pH 7.5 and 20°C); 0.0102 mM for benzene-1,2-diol (at pH 7.5 and 20°C); 0.0105 mM for phenol (at pH 7.5 and 20°C); 0.0106 mM for benzene-1,4-diol (at pH 7.5 and 20°C); 0.0113 mM for 3,5-difluorophenol (at pH 7.5 and 20°C); 0.212 mM for 2,5-difluorophenol (at pH 7.5 and 20°C); 0.335 mM for 4-Aminophenol (at pH 7.5 and 20°C); 0.385 mM for benzene-1,3-diol (at pH 7.5 and 20°C); 0.434 mM for 4-Hydroxybenzonitrile (at pH 7.5 and 20°C)
KM: 14.2 mM for CO2 (at pH 7.5 and 20°C)
kcat: 470000 s-1 for CO2 (at pH 7.5 and 20°C)
Names used: Ca XV; carbonic anhydrase XV (isoform)

Temperini, C.; Innocenti, A.; Scozzafava, A.; Supuran, C.T. Carbonic anhydrase inhibitors. Interaction of the antitumor sulfamate EMD 486019 with twelve mammalian carbonic anhydrase isoforms: Kinetic and X-ray crystallographic studies (2008), Bioorg. Med. Chem. Lett., 18, 4282-4286.
Organisms: Homo sapiens, Mus musculus
Protein: CA2 (P00918) [Homo sapiens]
Substrates and products: CO2 + H2O <=> H2CO3 [Mus musculus, Homo sapiens]
Inhibitors (-): 667-coumate [Homo sapiens, Mus musculus]; acetazolamide [Homo sapiens, Mus musculus]; EMD 486019 (EMD 486019 acts as a strong inhibitor of isozymes carbonic anhydrase II, VB, VII, IX, XII, and XIV) [Homo sapiens]; EMD 486019 [Mus musculus]; topiramate [Homo sapiens, Mus musculus]
Ki: 0.00000038 mM for topiramate (isozyme carbonic anhydrase XII) [Homo sapiens]; 0.00000057 mM for acetazolamide (isozyme carbonic anhydrase XII) [Homo sapiens]; 0.0000009 mM for topiramate (isozyme carbonic anhydrase VII) [Homo sapiens]; 0.0000025 mM for acetazolamide (isozyme carbonic anhydrase VII) [Homo sapiens]; 0.00001 mM for topiramate (isozyme carbonic anhydrase II) [Homo sapiens]; 0.000011 mM for acetazolamide (isozyme carbonic anhydrase VI) [Homo sapiens]; 0.000012 mM for acetazolamide (isozyme carbonic anhydrase II) [Homo sapiens]; 0.000012 mM for 667-coumate (isozyme carbonic anhydrase XII) [Homo sapiens]; 0.000013 mM for EMD 486019 (isozyme carbonic anhydrase XII) [Homo sapiens]; 0.000013 mM for EMD 486019 (isozyme carbonic anhydrase XIV) [Homo sapiens]; 0.000014 mM for EMD 486019 (isozyme carbonic anhydrase II) [Homo sapiens]; 0.000017 mM for acetazolamide (isozyme carbonic anhydrase XIII) [Mus musculus]; 0.000018 mM for EMD 486019 (isozyme carbonic anhydrase IX) [Homo sapiens]; 0.000018 mM for EMD 486019 (isozyme carbonic anhydrase VB) [Homo sapiens]; 0.000019 mM for EMD 486019 (isozyme carbonic anhydrase VII) [Homo sapiens]; 0.000021 mM for 667-coumate (isozyme carbonic anhydrase II) [Homo sapiens]; 0.000023 mM for 667-coumate (isozyme carbonic anhydrase VII) [Homo sapiens]; 0.000024 mM for 667-coumate (isozyme carbonic anhydrase IV) [Homo sapiens]; 0.000025 mM for acetazolamide (isozyme carbonic anhydrase IX) [Homo sapiens]; 0.00003 mM for topiramate (isozyme carbonic anhydrase VB) [Homo sapiens]; 0.000034 mM for 667-coumate (isozyme carbonic anhydrase IX) [Homo sapiens]; 0.000041 mM for acetazolamide (isozyme carbonic anhydrase XIV) [Homo sapiens]; 0.000045 mM for topiramate (isozyme carbonic anhydrase VI) [Homo sapiens]; 0.000047 mM for topiramate (isozyme carbonic anhydrase XIII) [Mus musculus]; 0.000054 mM for acetazolamide (isozyme carbonic anhydrase VB) [Homo sapiens]; 0.000058 mM for topiramate (isozyme carbonic anhydrase IX) [Homo sapiens]; 0.000063 mM for acetazolamide (isozyme carbonic anhydrase VA) [Homo sapiens]; 0.000063 mM for topiramate (isozyme carbonic anhydrase VA) [Homo sapiens]; 0.000066 mM for EMD 486019 (isozyme carbonic anhydrase XIII) [Mus musculus]; 0.000074 mM for acetazolamide (isozyme carbonic anhydrase IV) [Homo sapiens]; 0.00025 mM for acetazolamide (isozyme carbonic anhydrase I) [Homo sapiens]; 0.00025 mM for topiramate (isozyme carbonic anhydrase I) [Homo sapiens]; 0.000653 mM for 667-coumate (isozyme carbonic anhydrase VI) [Homo sapiens]; 0.000654 mM for EMD 486019 (isozyme carbonic anhydrase VI) [Homo sapiens]; 0.000682 mM for EMD 486019 (isozyme carbonic anhydrase VA) [Homo sapiens]; 0.00072 mM for 667-coumate (isozyme carbonic anhydrase VB) [Homo sapiens]; 0.000755 mM for 667-coumate (isozyme carbonic anhydrase XIV) [Homo sapiens]; 0.000765 mM for 667-coumate (isozyme carbonic anhydrase VA) [Homo sapiens]; 0.000842 mM for EMD 486019 (isozyme carbonic anhydrase IV) [Homo sapiens]; 0.00105 mM for 667-coumate (isozyme carbonic anhydrase XIII) [Mus musculus]; 0.00146 mM for topiramate (isozyme carbonic anhydrase XIV) [Homo sapiens]; 0.00345 mM for 667-coumate (isozyme carbonic anhydrase I) [Homo sapiens]; 0.0036 mM for EMD 486019 (isozyme carbonic anhydrase I) [Homo sapiens]; 0.0049 mM for topiramate (isozyme carbonic anhydrase IV) [Homo sapiens]; 0.2 mM for acetazolamide (isozyme carbonic anhydrase III) [Homo sapiens]; 0.7 mM for 667-coumate (isozyme carbonic anhydrase III) [Homo sapiens]; 0.74 mM for EMD 486019 (isozyme carbonic anhydrase III) [Homo sapiens]; 0.78 mM for topiramate (isozyme carbonic anhydrase III) [Homo sapiens]
Crystal structure: isozyme carbonic anhydrase II complexed with inhibitor EMD 486019 [Homo sapiens]
Names used: CA I (isoform) [Homo sapiens]; CA II (isoform) [Homo sapiens]; CA III (isoform) [Homo sapiens]; CA IV (isoform) [Homo sapiens]; CA IX (isoform) [Homo sapiens]; CA VA (isoform) [Homo sapiens]; CA VB (isoform) [Homo sapiens]; CA VI (isoform) [Homo sapiens]; CA VII (isoform) [Homo sapiens]; CA XII (isoform) [Homo sapiens]; CA XIII (isoform) [Mus musculus]; CA XIV (isoform) [Homo sapiens]; carbonic anhydrase [Mus musculus, Homo sapiens]

Vullo, D.; Nishimori, I.; Scozzafava, A.; Supuran, C.T. Carbonic anhydrase activators: Activation of the human cytosolic isozyme III and membrane-associated isoform IV with amino acids and amines (2008), Bioorg. Med. Chem. Lett., 18, 4303-4307.
Organisms: Homo sapiens
Activators (+): 1-(2-aminoethyl)-piperazine; 2-(2-aminoethyl)pyridine; 2-pyridyl-methylamine; 4-(2-aminoethyl)-morpholine (carbonic anhydrase IV is efficiently activated by 4-(2-aminoethyl)-morpholine); 4-amino-L-phenylalanine (carbonic anhydrase IV is efficiently activated by 4-amino-L-phenylalanine); aminoethyl-piperazine/morpholine (carbonic anhydrase III is efficiently activated by aminoethyl-piperazine/morpholine); D-Dopa; D-His (carbonic anhydrase III is efficiently activated by D-His); D-Phe; D-Trp; dopamine; histamine; L-adrenaline; L-Dopa; L-His; L-Phe; L-Trp; L-Tyr; serotonin (carbonic anhydrases III and IV are efficiently activated by serotinin)
Localisation: cytosol (isozyme carbonic anhydrase III); membrane (isozyme carbonic anhydrase IV)
Names used: CA III (isozyme); CA IV (isozyme); carbonic anhydrase III (isozyme); carbonic anhydrase IV (isozyme)

Innocenti, A.; Muehlschlegel, F.A.; Hall, R.A.; Steegborn, C.; Scozzafava, A.; Supuran, C.T. Carbonic anhydrase inhibitors: inhibition of the beta-class enzymes from the fungal pathogens Candida albicans and Cryptococcus neoformans with simple anions (2008), Bioorg. Med. Chem. Lett., 18, 5066-5070.
Organisms: Candida albicans, Cryptococcus neoformans
Substrates and products: CO2 + H2O <=> H2CO3 [Candida albicans, Cryptococcus neoformans]
Inhibitors (-): acetazolamide [Candida albicans]; acetazolamide (i.e. 5-acetamido-1,3,4-thiadiazole-2-sulfonamide) [Cryptococcus neoformans]; azide [Candida albicans, Cryptococcus neoformans]; bromide [Candida albicans, Cryptococcus neoformans]; Carbonate (potent inhibitor) [Candida albicans]; Carbonate [Cryptococcus neoformans]; chloride [Candida albicans, Cryptococcus neoformans]; cyanide (potent inhibitor) [Candida albicans]; cyanide (weak inhibitor) [Cryptococcus neoformans]; fluoride [Candida albicans, Cryptococcus neoformans]; hydrogen carbonate [Candida albicans, Cryptococcus neoformans]; hydrogen sulfide [Candida albicans]; hydrogen sulfide (best Can2 anion inhibitor) [Cryptococcus neoformans]; hydrogen sulfite [Candida albicans, Cryptococcus neoformans]; Iodide [Candida albicans]; Iodide (worst Can2 anion inhibitor) [Cryptococcus neoformans]; isocyanide [Candida albicans, Cryptococcus neoformans]; perchlorate is not an inhibitor in concentrations up to 200 mM [Candida albicans]; Can2 is not inhibited by perchlorate [Cryptococcus neoformans]; nitrate [Candida albicans, Cryptococcus neoformans]; nitrite [Candida albicans, Cryptococcus neoformans]; phenyl arsonic acid (weak Nce103 inhibitor) [Candida albicans]; phenyl arsonic acid [Cryptococcus neoformans]; phenyl boronic acid (weak Nce103 inhibitor) [Candida albicans]; phenyl boronic acid [Cryptococcus neoformans]; sulfamic acid [Candida albicans]; sulfamic acid (weak inhibitor) [Cryptococcus neoformans]; sulfamide [Candida albicans, Cryptococcus neoformans]; sulfate (weak Nce103 inhibitor) [Candida albicans]; sulfate [Cryptococcus neoformans]; Thiocyanide [Candida albicans, Cryptococcus neoformans]
Ki: 0.0000105 mM for acetazolamide (at 20°C, pH 8.3 in 20 mM Tris buffer and 20 mM NaClO4) [Cryptococcus neoformans]; 0.000132 mM for acetazolamide (at 20°C, pH 8.3 in 20 mM Tris buffer and 20 mM NaClO4) [Candida albicans]; 0.01 mM for Carbonate (at 20°C, pH 8.3 in 20 mM Tris buffer and 20 mM NaClO4) [Candida albicans]; 0.011 mM for cyanide (at 20°C, pH 8.3 in 20 mM Tris buffer and 20 mM NaClO4) [Candida albicans]; 0.3 mM for sulfamide (at 20°C, pH 8.3 in 20 mM Tris buffer and 20 mM NaClO4) [Candida albicans]; 0.37 mM for hydrogen sulfide (at 20°C, pH 8.3 in 20 mM Tris buffer and 20 mM NaClO4) [Candida albicans]; 0.52 mM for azide (at 20°C, pH 8.3 in 20 mM Tris buffer and 20 mM NaClO4) [Candida albicans]; 0.53 mM for nitrite (at 20°C, pH 8.3 in 20 mM Tris buffer and 20 mM NaClO4) [Candida albicans]; 0.54 mM for hydrogen sulfite (at 20°C, pH 8.3 in 20 mM Tris buffer and 20 mM NaClO4) [Candida albicans]; 0.6 mM for hydrogen sulfide (at 20°C, pH 8.3 in 20 mM Tris buffer and 20 mM NaClO4) [Cryptococcus neoformans]; 0.6 mM for Carbonate (at 20°C, pH 8.3 in 20 mM Tris buffer and 20 mM NaClO4) [Cryptococcus neoformans]; 0.62 mM for hydrogen carbonate (at 20°C, pH 8.3 in 20 mM Tris buffer and 20 mM NaClO4) [Candida albicans]; 0.65 mM for Thiocyanide (at 20°C, pH 8.3 in 20 mM Tris buffer and 20 mM NaClO4) [Candida albicans]; 0.69 mM for nitrate (at 20°C, pH 8.3 in 20 mM Tris buffer and 20 mM NaClO4) [Candida albicans]; 0.69 mM for fluoride (at 20°C, pH 8.3 in 20 mM Tris buffer and 20 mM NaClO4) [Candida albicans]; 0.7 mM for sulfamic acid (at 20°C, pH 8.3 in 20 mM Tris buffer and 20 mM NaClO4) [Candida albicans]; 0.71 mM for hydrogen sulfite (at 20°C, pH 8.3 in 20 mM Tris buffer and 20 mM NaClO4) [Cryptococcus neoformans]; 0.73 mM for azide (at 20°C, pH 8.3 in 20 mM Tris buffer and 20 mM NaClO4) [Cryptococcus neoformans]; 0.75 mM for hydrogen carbonate (at 20°C, pH 8.3 in 20 mM Tris buffer and 20 mM NaClO4) [Cryptococcus neoformans]; 0.81 mM for phenyl boronic acid (at 20°C, pH 8.3 in 20 mM Tris buffer and 20 mM NaClO4) [Cryptococcus neoformans]; 0.85 mM for chloride (at 20°C, pH 8.3 in 20 mM Tris buffer and 20 mM NaClO4) [Candida albicans]; 0.86 mM for sulfate (at 20°C, pH 8.3 in 20 mM Tris buffer and 20 mM NaClO4) [Cryptococcus neoformans]; 0.86 mM for fluoride (at 20°C, pH 8.3 in 20 mM Tris buffer and 20 mM NaClO4) [Cryptococcus neoformans]; 0.87 mM for phenyl arsonic acid (at 20°C, pH 8.3 in 20 mM Tris buffer and 20 mM NaClO4) [Cryptococcus neoformans]; 0.92 mM for chloride (at 20°C, pH 8.3 in 20 mM Tris buffer and 20 mM NaClO4) [Cryptococcus neoformans]; 0.92 mM for nitrate (at 20°C, pH 8.3 in 20 mM Tris buffer and 20 mM NaClO4) [Cryptococcus neoformans]; 0.94 mM for bromide (at 20°C, pH 8.3 in 20 mM Tris buffer and 20 mM NaClO4) [Candida albicans]; 0.94 mM for Thiocyanide (at 20°C, pH 8.3 in 20 mM Tris buffer and 20 mM NaClO4) [Cryptococcus neoformans]; 0.96 mM for nitrite (at 20°C, pH 8.3 in 20 mM Tris buffer and 20 mM NaClO4) [Cryptococcus neoformans]; 0.99 mM for sulfamide (at 20°C, pH 8.3 in 20 mM Tris buffer and 20 mM NaClO4) [Cryptococcus neoformans]; 1 mM for bromide (at 20°C, pH 8.3 in 20 mM Tris buffer and 20 mM NaClO4) [Cryptococcus neoformans]; 1.01 mM for isocyanide (at 20°C, pH 8.3 in 20 mM Tris buffer and 20 mM NaClO4) [Cryptococcus neoformans]; 1.11 mM for Iodide (at 20°C, pH 8.3 in 20 mM Tris buffer and 20 mM NaClO4) [Cryptococcus neoformans]; 1.18 mM for isocyanide (at 20°C, pH 8.3 in 20 mM Tris buffer and 20 mM NaClO4) [Candida albicans]; 1.4 mM for Iodide (at 20°C, pH 8.3 in 20 mM Tris buffer and 20 mM NaClO4) [Candida albicans]; 8.22 mM for sulfamic acid (at 20°C, pH 8.3 in 20 mM Tris buffer and 20 mM NaClO4) [Cryptococcus neoformans]; 13.56 mM for cyanide (at 20°C, pH 8.3 in 20 mM Tris buffer and 20 mM NaClO4) [Cryptococcus neoformans]; 14.15 mM for sulfate (at 20°C, pH 8.3 in 20 mM Tris buffer and 20 mM NaClO4) [Candida albicans]; 30.84 mM for phenyl arsonic acid (at 20°C, pH 8.3 in 20 mM Tris buffer and 20 mM NaClO4) [Candida albicans]
Ki: 30.85 mM for phenyl boronic acid (at 20°C, pH 8.3 in 20 mM Tris buffer and 20 mM NaClO4) [Candida albicans]
kcat: 390000 s-1 for CO2 (at 20°C, pH 8.3 in 20 mM Tris buffer and 20 mM NaClO4) [Cryptococcus neoformans]; 800000 s-1 for CO2 (at 20°C, pH 8.3 in 20 mM Tris buffer and 20 mM NaClO4) [Candida albicans]
Names used: beta-carbonic anhydrase [Candida albicans, Cryptococcus neoformans]; Can2 [Cryptococcus neoformans]; Nce103 [Candida albicans]

Krungkrai, J.; Krungkrai, S.R.; Supuran, C.T. Carbonic anhydrase inhibitors: inhibition of Plasmodium falciparum carbonic anhydrase with aromatic/heterocyclic sulfonamides-in vitro and in vivo studies (2008), Bioorg. Med. Chem. Lett., 18, 5466-5471.
Organisms: Plasmodium falciparum
Substrates and products: p-nitrophenyl acetate + H2O -> p-nitrophenol + acetate
Inhibitors (-): 2,3,4,5,6-pentafluoro-N-(2-sulfamoylphenyl)benzenesulfonamide; 2,3,4,5,6-pentafluoro-N-(5-sulfamoyl-1,3,4-thiadiazol-2-yl)benzamide; 2,3,4,5,6-pentafluoro-N-[(2E)-3-methyl-5-sulfamoyl-1,3,4-thiadiazol-2(3H)-ylidene]benzamide; 2-(7-methoxy-2-oxo-2H-chromen-4-yl)-N-(2-sulfamoylphenyl)acetamide; 2-(7-methoxy-2-oxo-2H-chromen-4-yl)-N-(3-sulfamoylphenyl)acetamide; 2-(7-methoxy-2-oxo-2H-chromen-4-yl)-N-(4-sulfamoylphenyl)acetamide; 2-oxo-N-(2-sulfamoylphenyl)-2H-chromene-3-carboxamide; 2-oxo-N-(3-sulfamoylphenyl)-2H-chromene-3-carboxamide; 2-oxo-N-(4-sulfamoylbenzyl)-2H-chromene-3-carboxamide; 2-oxo-N-(4-sulfamoylphenyl)-2H-chromene-3-carboxamide; 2-oxo-N-[2-(4-sulfamoylphenyl)ethyl]-2H-chromene-3-carboxamide; 2-[(diphenylcarbamoyl)amino]benzenesulfonamide; 4-(3,4-dichlorophenylureido)thioureido-benzenesulfonamide (effective in vitro carbonic anhydrase inhibitor); 4-(3-[[(1E)-(1-methyl-1H-imidazol-2-yl)methylidene]amino]propyl)benzenesulfonamide; 4-(carbamothioylamino)benzenesulfonamide; 4-([(1E)-[4-(dimethylamino)phenyl]methylidene]amino)benzenesulfonamide; 4-([[(1Z)-(2-chlorophenyl)methylidene]amino]methyl)benzenesulfonamide; 4-([[(diethyl-l5-azanylidyne)methyl]disulfanyl]amino)benzenesulfonamide; 4-sulfamoyl-N-(4-sulfamoylphenyl)benzamide; 4-[([(1Z)-[4-(dimethylamino)phenyl]methylidene]amino)methyl]benzenesulfonamide; 4-[([[(diethyl-l5-azanylidyne)methyl]disulfanyl]amino)methyl]benzenesulfonamide; 4-[2-[(2-oxo-2H-chromen-3-yl)carbonyl]hydrazino]benzenesulfonamide; 4-[2-[(7-methoxy-2-oxo-2H-chromen-4-yl)acetyl]hydrazino]benzenesulfonamide; 4-[3-([(1E)-[4-(dimethylamino)phenyl]methylidene]amino)propyl]benzenesulfonamide; 4-[[(1Z)-(1-bromonaphthalen-2-yl)methylidene]amino]benzenesulfonamide; 4-[[(3,4-dichlorophenyl)carbamoyl]amino]benzenesulfonamide; 4-[[(diphenylcarbamoyl)amino]methyl]benzenesulfonamide; 5-[[(pentafluorophenyl)sulfonyl]amino]-1,3,4-thiadiazole-2-sulfonamide; 5-[[(phenylcarbamoyl)carbamothioyl]amino]-1,3,4-thiadiazole-2-sulfonamide; acetazolamide; not inhibited by quinine, qinghausu, and chloroquine; N-[(4-[[(4-sulfamoylphenyl)carbamothioyl]amino]phenyl)sulfonyl]acetamide; N-[2,4-disulfamoyl-5-(trifluoromethyl)phenyl]-2-(7-methoxy-2-oxo-2H-chromen-4-yl)acetamide; N-[2,4-disulfamoyl-5-(trifluoromethyl)phenyl]-2-oxo-2H-chromene-3-carboxamide; N-[4-[(aminooxy)sulfinyl]phenyl]-4-[(diphenylcarbamoyl)amino]benzenesulfonamide; N-[5-[(aminooxy)sulfinyl]-1,3,4-thiadiazol-2-yl]-1,1,2,2,3,3,4,4,5,5,6,6,7,7,8,8,8-heptadecafluorooctane-1-sulfonamide
Ki: 0.00018 mM for 4-(3,4-dichlorophenylureido)thioureido-benzenesulfonamide; 0.000192 mM for N-[5-[(aminooxy)sulfinyl]-1,3,4-thiadiazol-2-yl]-1,1,2,2,3,3,4,4,5,5,6,6,7,7,8,8,8-heptadecafluorooctane-1-sulfonamide; 0.00025 mM for 4-([[(1Z)-(2-chlorophenyl)methylidene]amino]methyl)benzenesulfonamide; 0.000315 mM for 5-[[(phenylcarbamoyl)carbamothioyl]amino]-1,3,4-thiadiazole-2-sulfonamide; 0.00097 mM for 2-(7-methoxy-2-oxo-2H-chromen-4-yl)-N-(4-sulfamoylphenyl)acetamide; 0.001436 mM for 2-(7-methoxy-2-oxo-2H-chromen-4-yl)-N-(2-sulfamoylphenyl)acetamide; 0.001992 mM for 2-[(diphenylcarbamoyl)amino]benzenesulfonamide; 0.002102 mM for 4-(carbamothioylamino)benzenesulfonamide; 0.002519 mM for N-[2,4-disulfamoyl-5-(trifluoromethyl)phenyl]-2-(7-methoxy-2-oxo-2H-chromen-4-yl)acetamide; 0.002583 mM for 5-[[(pentafluorophenyl)sulfonyl]amino]-1,3,4-thiadiazole-2-sulfonamide; 0.002997 mM for 4-([[(diethyl-l5-azanylidyne)methyl]disulfanyl]amino)benzenesulfonamide; 0.003053 mM for 4-sulfamoyl-N-(4-sulfamoylphenyl)benzamide; 0.003055 mM for 2,3,4,5,6-pentafluoro-N-(2-sulfamoylphenyl)benzenesulfonamide; 0.003441 mM for 2,3,4,5,6-pentafluoro-N-(5-sulfamoyl-1,3,4-thiadiazol-2-yl)benzamide; 0.003506 mM for 4-[2-[(7-methoxy-2-oxo-2H-chromen-4-yl)acetyl]hydrazino]benzenesulfonamide; 0.004057 mM for 4-[2-[(2-oxo-2H-chromen-3-yl)carbonyl]hydrazino]benzenesulfonamide; 0.004162 mM for 4-[[(1Z)-(1-bromonaphthalen-2-yl)methylidene]amino]benzenesulfonamide; 0.004578 mM for 2-(7-methoxy-2-oxo-2H-chromen-4-yl)-N-(3-sulfamoylphenyl)acetamide; 0.004622 mM for N-[(4-[[(4-sulfamoylphenyl)carbamothioyl]amino]phenyl)sulfonyl]acetamide; 0.005048 mM for 2-oxo-N-(4-sulfamoylbenzyl)-2H-chromene-3-carboxamide; 0.00558 mM for 4-[[(3,4-dichlorophenyl)carbamoyl]amino]benzenesulfonamide; 0.005816 mM for 2-oxo-N-(4-sulfamoylphenyl)-2H-chromene-3-carboxamide; 0.006867 mM for 2,3,4,5,6-pentafluoro-N-[(2E)-3-methyl-5-sulfamoyl-1,3,4-thiadiazol-2(3H)-ylidene]benzamide; 0.008392 mM for 4-[([[(diethyl-l5-azanylidyne)methyl]disulfanyl]amino)methyl]benzenesulfonamide; 0.009034 mM for N-[2,4-disulfamoyl-5-(trifluoromethyl)phenyl]-2-oxo-2H-chromene-3-carboxamide; 0.01317 mM for 2-oxo-N-[2-(4-sulfamoylphenyl)ethyl]-2H-chromene-3-carboxamide; 0.01604 mM for 4-[[(diphenylcarbamoyl)amino]methyl]benzenesulfonamide; 0.01652 mM for N-[4-[(aminooxy)sulfinyl]phenyl]-4-[(diphenylcarbamoyl)amino]benzenesulfonamide; 0.01851 mM for 2-oxo-N-(2-sulfamoylphenyl)-2H-chromene-3-carboxamide; 0.02 mM for acetazolamide; 0.025 mM for 2-oxo-N-(3-sulfamoylphenyl)-2H-chromene-3-carboxamide; 0.025 mM for 4-(3-[[(1E)-(1-methyl-1H-imidazol-2-yl)methylidene]amino]propyl)benzenesulfonamide; 0.025 mM for 4-([(1E)-[4-(dimethylamino)phenyl]methylidene]amino)benzenesulfonamide; 0.025 mM for 4-[([(1Z)-[4-(dimethylamino)phenyl]methylidene]amino)methyl]benzenesulfonamide; 0.025 mM for 4-[3-([(1E)-[4-(dimethylamino)phenyl]methylidene]amino)propyl]benzenesulfonamide